# Isoclavulanic acid
KEGG compound C11833

## Properties
- Formula: C8H9NO5
- Exact mass: 199.0481
- Mol weight: 199.1608

## Cross-references
- CAS: 62319-53-3
- PubChem: 13997
- ChEBI: 29607
- NIKKAJI: J2.777.589F
